A compound

Properties
  Formula: C8H6ClN
  Exact mass: 151.0189
  Mol weight: 151.5929

The compound described above: 6-Chloroindole
KEGG compound C17089
Also called: 6-Chloro-1H-indole

Cross-references
  CAS: 17422-33-2
  PubChem: 96023564
  ChEBI: 80918
  NIKKAJI: J236.659B
